Central carbon metabolism maintains energy homeostasis and mediates metabolite remodeling under abiotic stress
Reactive oxygen species–post translational modifications–central carbon metabolism regulatory loop: coordination of redox homeostasis and carbon flux allocation in plants under abiotic stress. Linfeng Bao, et al. Front Plant Sci. 2025;16(NA). PMC12515812, F2

Central carbon metabolism maintains energy homeostasis and mediates metabolite remodeling under abiotic stress. The NADPH produced in central carbon metabolism supplies the ascorbic acid glutathione cycle to eliminate reactive oxygen species and provides reducing power for the synthesis pathways of other substances. Communication with other metabolic pathways demonstrates the flexibility of central carbon metabolism under abiotic stress. (A) Glycolysis pathway. (B) Pentose phosphate pathway. (C) Tricarboxylic acid cycle. (D) Ascorbic acid glutathione cycle. (E) Proline synthesis pathway. (F) Glutamic acid synthesis pathway. (G) gamma-aminobutyric acid synthesis pathway. HK, Hexokinase; PGI, Phosphoglucose isomerase; PFK, Phospho-fructokinase-1; ALDO, Aldolase; TPI, Triose phosphate isomerase; GAPDH, Glyceraldehyde 3-P dehydrogenase; PGK, Phosphoglycerate kinase; PGM, Phosphoglycerate mutase; ENO, Enolase; PK, Pyruvate kinase; G6PD, Glucose-6-phosphate dehydrogenase; 6PGL, 6-Phosphoglucono lactonase; 6PGD, 6-Phosphogluconate dehydrogenase; RPE, Ribulose-phosphate 3-epimerase; RPI, Ribose-5-phosphate isomerase; TK, Transketolase; SHPK, Sedoheptulokinase; TALDO, Transaldolase; MPC, Pyruvate carrier; PC, Phosphoenolpyruvate carboxykinase; PDH, Pyruvate dehydrogenase complex; CS, Citrate synthase; ACO, Aconitate hydratase; IDH, Isocitrate dehydrogenase; α-KGDH, α-Ketoglutarate dehydrogenase complex; SCS, Succinyl-CoA synthetase; SDH, Succinate dehydrogenase; FUM, Fumarate hydratase; MDH, Malate dehydrogenase; GR, Glutathione reductase; DHAR, Dehydroascorbate reductase; MDHAR, Monodehydroascorbate reductase; APX, Ascorbate peroxidase; PYCR, Pyrroline-5-carboxylate reductase; GGSALDH, Glutamate-γ-semialdehyde dehydrogenase; GK, Glutamate kinase; GSADH, Glutamate-5-semialdehyde dehydrogenase; P5CDH, Δ1-Pyrroline-5-carboxylate dehydrogenase; POX, Proline oxidase; ALT, Alanine transaminase; GDH, Glutamate dehydrogenase; AST, Aspartate transaminase; GAD, Glutamate decarboxylase; GABA-T, Gamma-aminobutyric acid transaminase; SSADH, Succinic semialdehyde dehydrogenase; ROS, Reactive oxygen species; H2O2, Hydrogen peroxide; ATP, Adenosine triphosphate; ADP, Adenosine diphosphate; GTP, Guanosine triphosphate; NAD+, Nicotinamide adenine dinucleotide; NADP+, Triphosphopyridine nucleotide; NADH, Nicotinamide adenine dinucleotide; NADPH, Triphosphopyridine nucleotide

Text mining of the figure suggests these Homo sapiens genes: G6PD, RPE, SHPK, GAPDH, PC, CS
